Reaction: H2O + L-Pyroglutamic acid-cyclohexylglycine-Arg-p-nitroanilide <-> 4-Nitroaniline + L-Pyroglutamic acid-cyclohexylglycine-Arg (SABIO-RK)

Homo sapiens: Serine endopeptidases (EC 3.4.21).
  - H2O + L-Pyroglutamic acid-cyclohexylglycine-Arg-p-nitroanilide => L-Pyroglutamic acid-cyclohexylglycine-Arg + 4-Nitroaniline; rate law Competitive inhibition; pH 6, 37 °C; concentration(Benzamidine) 0 to 0.05 M, Km(L-Pyroglutamic acid-cyclohexylglycine-Arg-p-nitroanilide) 0.00057 M, Ki(Benzamidine) 0.0045 M